Pathway figure: Biochemical pathways leading to diabetic retinopathy
Paper: Sweet Stress: Coping With Vascular Dysfunction in Diabetic Retinopathy. Ana R. Santiago, et al. Front Physiol. 2018;9:820. PMC6053590, F2

Caption: Biochemical pathways leading to diabetic retinopathy. Chronic hyperglycemia promotes the increase in ROS formation, originating in the mitochondria or produced by Nox, and also activates many metabolic pathways, including PKC, polyol pathway, AGEs, and the hexosamine pathway, as well as the production of inflammatory mediators. Oxidative stress damages mitochondrial DNA resulting in a decline in mitochondrial function, which accelerates cell apoptosis, contributing to the development of diabetic retinopathy.
